Slc16a10 (MGI:MGI:1919722)
Organism: Mus musculus
Type: Gene Ontology causal activity model

Annotated activities:
- Slc16a10 acts causally upstream of or within thyroid hormone transport (occurs in liver) [genetic interaction: PMID 24248460]
- Slc16a10 acts causally upstream of or within thyroid hormone transport (occurs in serum) [genetic interaction: PMID 24248460]
- Slc16a10 acts causally upstream of or within thyroid hormone transport (occurs in kidney) [genetic interaction: PMID 24248460]
Other statements:
- Slc16a10 (acts upstream of or within, negative effect thyroid hormone generation (occurs in thyroid gland)) [genetic interaction: PMID 24248460]
- Slc16a10 (acts upstream of or within, negative effect thyroid-stimulating hormone secretion (occurs in pituitary gland)) [genetic interaction: PMID 24248460]